ergosta-5,7,22,24(28)-tetraen-3beta-yl acetate (cpd40201) in ModelSEED biochemistry

formula C30H44O2, charge 0; SMILES C=C(/C=C/[C@@H](C)[C@H]1CC[C@H]2C3=CC=C4C[C@@H](OC(C)=O)CC[C@]4(C)[C@H]3CC[C@]12C)C(C)C; InChIKey BHQJNSKSHBXZQJ-UUIIXSECSA-N

Synonyms: (22E)-ergosta-5,7,22,24(28)-tetraen-3beta-yl acetate; (3beta,22E)-ergosta-5,7,22,24(28)-tetraen-3-yl acetate; ergosta-5,7,22,24(28)-tetraen-3beta-ol acetate

ChEBI 64971

Formed in:
- Acetyl-CoA + 5,7,22,24(28)-Ergostatetraenol <=> CoA + ergosta-5,7,22,24(28)-tetraen-3beta-yl acetate (rxn50202)
Consumed in:
- H2O + ergosta-5,7,22,24(28)-tetraen-3beta-yl acetate => Acetate + H+ + 5,7,22,24(28)-Ergostatetraenol (rxn50201)